Beyond a Gasotransmitter: Hydrogen Sulfide and Polysulfide in Cardiovascular Health and Immune Response
Beyond a Gasotransmitter: Hydrogen Sulfide and Polysulfide in Cardiovascular Health and Immune Response. Shuai Yuan, et al. Antioxid Redox Signal. 2017 Oct 1;27(10):634-653. PMC5576200, F5

H2S and NO in ischemic vascular remodeling. Ischemia transiently enhances H2S generation by CSE. H2S increases VEGF production and post-translationally modifies VEGFR1 and eNOS, which can lead to elevated NO availability. NO in turn improves angiogenesis and arteriogenesis through cytokines and monocyte recruitment. Importantly, H2S enhances nitrite (NO2−) reduction via XO, which is a more reliable pathway of NO production under hypoxia. H2S can activate the cGC/cGMP/PKG pathway by acting on sGC and phosphodiesterase, which not only contributes to angiogenesis and arteriogenesis but may also serve as a negative feedback by PKG-dependent phosphorylation of CSE. cGMP, cyclic guanosine monophosphate; eNOS, endothelial nitric oxide synthase; PKG, cGMP-dependent protein kinase; sGC, soluble guanylyl cyclase; VEGF, vascular endothelial growth factor; VEGFR1, VEGF receptor 1; XO, xanthine oxidase. To see this illustration in color, the reader is referred to the web version of this article at www.liebertpub.com/ars

Text mining of the figure suggests these Homo sapiens genes: VEGFA, VEGFB, VEGFC, VEGFD, PGF, CTH, SLC2A1, FLT1, PRKG1, NOS3, ENO4
